Calmodulin (gene CALM, UniProt P62157, BMDBP02776)

Organism: Bos taurus
Type: enzyme
General function: Involved in calcium ion binding
Specific function: Calmodulin mediates the control of a large number of enzymes, ion channels, aquaporins and other proteins by Ca(2+). Among the enzymes to be stimulated by the calmodulin-Ca(2+) complex are a number of protein kinases and phosphatases. Together with CCP110 and centrin, is involved in a genetic pathway that regulates the centrosome cycle and progression through cytokinesis (By similarity).

Associated metabolites
Calcium